MNXR203124: reaction in the MetaNetX namespace

Reaction: nitrite + NADP(+) + 1-mononitroglycerol = 1,2-dinitroglycerol + NADPH
Mass and charge balanced.
Compounds:
- nitrite (MNXM107; chebi:16301), NO2, charge -1, SMILES O=N[O-]
- NADP(+) (MNXM5; chebi:58349), C21H25N7O17P3, charge -3, SMILES NC(=O)C1=CC=C[N+]([C@@H]2O[C@H](COP(=O)([O-])OP(=O)([O-])OC[C@H]3O[C@@H](N4C=NC5=C4N=CN=C5N)[C@H](OP(=O)([O-])[O-])[C@@H]3O)[C@@H](O)[C@H]2O)=C1
- 1-mononitroglycerol (MNXM734197; metacycM:CPD-147), C3H7NO5, charge 0, SMILES O=[N+]([O-])OC[C@@H](O)CO
- 1,2-dinitroglycerol (MNXM731730; metacycM:CPD-144), C3H6N2O7, charge 0, SMILES O=[N+]([O-])OC[C@H](CO)O[N+](=O)[O-]
- NADPH (MNXM738702; chebi:57783), C21H26N7O17P3, charge -4, SMILES NC(=O)C1=CN([C@@H]2O[C@H](COP(=O)([O-])OP(=O)([O-])OC[C@H]3O[C@@H](N4C=NC5=C4N=CN=C5N)[C@H](OP(=O)([O-])[O-])[C@@H]3O)[C@@H](O)[C@H]2O)C=CC1

The same reaction in each source database:
- Rhea 80143: 1,2-dinitroglycerol + NADPH = 1-nitroglycerol + nitrite + NADP(+)
